Diquat
organism not stated, Comparative Toxicogenomics Database, MeSH D004178

Effects on cell and tissue processes:
- 2-keto-4-methylthiobutyric acid affects the reaction [Diquat results in increased cell death], in Hepatocytes, Cells, Cultured, Microsomes (PMID 3505239)
- alpha-Tocopherol affects the reaction [Diquat results in increased cell death], in Hepatocytes, Cells, Cultured, Microsomes (PMID 3505239)
- Deferoxamine inhibits the reaction [Diquat results in increased cell death], in Hepatocytes, Cells, Cultured, Microsomes (PMID 3505239)
- Diquat results in increased cell death, in Hepatocytes, Cells, Cultured, Microsomes (PMID 3505239)
- alpha-Tocopherol inhibits the reaction [Diquat results in increased membrane lipid catabolic process], in Hepatocytes, Cells, Cultured, Microsomes (PMID 3505239)
- Deferoxamine inhibits the reaction [Diquat results in increased membrane lipid catabolic process], in Hepatocytes, Cells, Cultured, Microsomes (PMID 3505239)
- Diquat results in increased membrane lipid catabolic process, in Hepatocytes, Cells, Cultured, Microsomes (PMID 3505239)
- Diquat results in increased response to oxidative stress, in Hepatocytes, Cells, Cultured, Microsomes (PMID 3505239)
